Pathway: L-leucine biosynthesis
Organism: Nitrosomonas europaea (strain ATCC 19718 / CIP 103999 / KCTC 2705 / NBRC 14298)

Class: Amino-acid biosynthesis

Sub-pathway: L-leucine from 3-methyl-2-oxobutanoate
Step 1 of 4: 2-isopropylmalate synthase, gene leuA (NE1320), UniProt Q820M0, EC 2.3.3.13
  3-methyl-2-oxobutanoate + acetyl-CoA + H2O = (2S)-2-isopropylmalate + CoA + H(+) [RHEA:21524]
  Cofactors: Mn(2+)
  Location: Cytoplasm
  Evidence for the pathway: by sequence model
Step 2 of 4: 3-isopropylmalate dehydratase large subunit, gene leuC (NE0685), UniProt Q82WI9, EC 4.2.1.33
  (2R,3S)-3-isopropylmalate = (2S)-2-isopropylmalate [RHEA:32287]
  Cofactors: [4Fe-4S] cluster
  Evidence for the pathway: by sequence model
Step 2 of 4: 3-isopropylmalate dehydratase small subunit, gene leuD (NE0687), UniProt Q82WI7, EC 4.2.1.33
  (2R,3S)-3-isopropylmalate = (2S)-2-isopropylmalate [RHEA:32287]
  Evidence for the pathway: by sequence model
Step 3 of 4: 3-isopropylmalate dehydrogenase, gene leuB (NE0688), UniProt Q82WI6, EC 1.1.1.85
  (2R,3S)-3-isopropylmalate + NAD(+) = 4-methyl-2-oxopentanoate + CO2 + NADH [RHEA:32271]
  Cofactors: Mg(2+), Mn(2+)
  Location: Cytoplasm
  Function: Catalyzes the oxidation of 3-carboxy-2-hydroxy-4-methylpentanoate (3-isopropylmalate) to 3-carboxy-4-methyl-2-oxopentanoate. The product decarboxylates to 4-methyl-2 oxopentanoate.
  Evidence for the pathway: by sequence model
